Organism: Vibrio cholerae serotype O1 (strain M66-2)

Sub-pathway: CDP-diacylglycerol from sn-glycerol 3-phosphate
Step 1 of 3: Glycerol-3-phosphate acyltransferase, gene plsB (VCM66_0093), UniProt C3LPT5, EC 2.3.1.15
  sn-glycerol 3-phosphate + an acyl-CoA = a 1-acyl-sn-glycero-3-phosphate + CoA [RHEA:15325]
  Location: Cell inner membrane; Peripheral membrane protein; Cytoplasmic side
  Evidence for the pathway: by sequence model

Pathway: CDP-diacylglycerol biosynthesis (phospholipid metabolism) in Vibrio cholerae serotype O1 (strain M66-2).
